Type: protein
Organism: Homo sapiens

Targets:
[this protein] up-regulates the activity of BTC by cleavage. PMID 26284334
[this protein] up-regulates the activity of CD44 by cleavage. PMID 26284334
[this protein] up-regulates the activity of CDH1 by cleavage. PMID 26284334
[this protein] up-regulates the activity of EGF by cleavage. PMID 26284334
[this protein] up-regulates the activity of ERBB2 by cleavage. PMID 26284334
[this protein] up-regulates the activity of NOTCH (protein family) by cleavage. PMID 28624438
[this protein] up-regulates the activity of NOTCH1 by cleavage. PMID 28624438

Regulator: ADAM10
Identifier: O14672
Protein name: Disintegrin and metalloproteinase domain-containing protein 10